Curated chemical-gene interactions, Comparative Toxicogenomics Database (part 2 of 7)
Organism: Homo sapiens

- [the compound co-treated with nutlin 3] results in increased secretion of CBR1 protein (PMID 38460933)
- [the compound co-treated with nutlin 3] results in increased expression of CCDC3 mRNA (PMID 38460933)
- [the compound co-treated with nutlin 3] results in increased secretion of CCDC6 protein (PMID 38460933)
- [the compound co-treated with nutlin 3] results in increased expression of CCDC60 mRNA (PMID 38460933)
- [the compound co-treated with nutlin 3] results in increased expression of CCDC63 mRNA (PMID 38460933)
- [the compound co-treated with nutlin 3] results in increased expression of CCDC69 mRNA (PMID 38460933)
- the compound inhibits the reaction [TNF protein results in increased expression of CCL11 mRNA] (PMID 15531761)
- the compound inhibits the reaction [TNF protein results in increased expression of CCL2 mRNA] (PMID 15531761)
- [the compound co-treated with nutlin 3] results in increased secretion of CCN3 protein (PMID 38460933)
- the compound inhibits the reaction [2,2'-(hydroxynitrosohydrazono)bis-ethanamine results in increased expression of CCN4 mRNA] (PMID 19238344)
- [the compound co-treated with nutlin 3] results in increased expression of CCNG2 mRNA (PMID 38460933)
- [the compound co-treated with nutlin 3] results in increased secretion of CCNK protein (PMID 38460933)
- [the compound co-treated with nutlin 3] results in increased expression of CD164L2 mRNA (PMID 38460933)
- the compound inhibits the reaction [Tretinoin results in increased expression of CD1D mRNA] (PMID 17392484)
- the compound inhibits the reaction [Tetradecanoylphorbol Acetate results in increased expression of CD28 protein] (PMID 11465111)
- [the compound co-treated with nutlin 3] results in increased expression of CD40 mRNA (PMID 38460933)
- [the compound co-treated with nutlin 3] results in increased expression of CD79B mRNA (PMID 38460933)
- [the compound co-treated with nutlin 3] results in increased expression of and results in increased secretion of CD82 protein (PMID 38460933)
- [the compound co-treated with nutlin 3] results in increased expression of CD82 mRNA (PMID 38460933)
- [the compound co-treated with nutlin 3] results in increased secretion of CDC42 protein (PMID 38460933)
- [the compound co-treated with nutlin 3] results in increased expression of CDC42BPG mRNA (PMID 38460933)
- [the compound co-treated with nutlin 3] results in increased secretion of CDC42EP4 protein (PMID 38460933)
- [the compound co-treated with nutlin 3] results in increased expression of CDH24 mRNA (PMID 38460933)
- [the compound co-treated with nutlin 3] results in increased expression of CDH3 mRNA (PMID 38460933)
- [the compound co-treated with nutlin 3] results in increased secretion of CDH3 protein (PMID 38460933)
- [the compound co-treated with nutlin 3] results in increased expression of CDIP1 mRNA (PMID 38460933)
- [the compound co-treated with nutlin 3] results in increased expression of CDK5R2 mRNA (PMID 38460933)
- 2-hydroxy-1-naphthylaldehyde isonicotinoyl hydrazone inhibits the reaction [the compound results in increased expression of and affects the localization of CDKN1A protein] (PMID 12807743)
- [the compound co-treated with nutlin 3] results in increased secretion of CDKN1A protein (PMID 38460933)
- the compound results in increased expression of and affects the localization of CDKN1A protein (PMID 12807743)
- [the compound co-treated with nutlin 3] results in increased expression of CEACAM1 mRNA (PMID 38460933)
- [the compound co-treated with nutlin 3] results in increased expression of CEP170B mRNA (PMID 38460933)
- [the compound co-treated with nutlin 3] results in increased expression of CEP170B protein (PMID 38460933)
- [the compound co-treated with nutlin 3] results in increased expression of and results in increased secretion of CES2 protein (PMID 38460933)
- [the compound co-treated with nutlin 3] results in increased expression of CFHR3 mRNA (PMID 38460933)
- [the compound co-treated with nutlin 3] results in increased secretion of CFL1 protein (PMID 38460933)
- [the compound co-treated with nutlin 3] results in increased secretion of CGB3 protein (PMID 38460933)
- [the compound co-treated with nutlin 3] results in increased expression of CHAC1 mRNA (PMID 38460933)
- [the compound co-treated with nutlin 3] results in increased expression of CHCHD7 mRNA (PMID 38460933)
- [the compound co-treated with nutlin 3] results in increased secretion of CHMP1A protein (PMID 38460933)
- [the compound co-treated with nutlin 3] results in increased secretion of CHMP4B protein (PMID 38460933)
- [the compound co-treated with nutlin 3] results in increased secretion of CHORDC1 protein (PMID 38460933)
- [the compound co-treated with nutlin 3] results in increased expression of CHRNA9 mRNA (PMID 38460933)
- [the compound co-treated with nutlin 3] results in increased expression of CHST2 mRNA (PMID 38460933)
- [the compound co-treated with nutlin 3] results in increased secretion of CIAO1 protein (PMID 38460933)
- [the compound co-treated with nutlin 3] results in increased expression of CIBAR2 mRNA (PMID 38460933)
- [the compound co-treated with nutlin 3] results in increased expression of CLCA2 mRNA (PMID 38460933)
- [the compound co-treated with nutlin 3] results in increased secretion of CLIC1 protein (PMID 38460933)
- the compound inhibits the reaction [Tretinoin results in increased expression of CLMN mRNA] (PMID 16688769)
- [the compound co-treated with nutlin 3] results in increased secretion of CLTA protein (PMID 38460933)
- [the compound co-treated with nutlin 3] results in increased secretion of CLTC protein (PMID 38460933)
- [the compound co-treated with nutlin 3] results in increased secretion of CMAS protein (PMID 38460933)
- [the compound co-treated with nutlin 3] results in increased secretion of CMBL protein (PMID 38460933)
- [the compound co-treated with nutlin 3] results in increased expression of CNFN mRNA (PMID 38460933)
- the compound inhibits the reaction [hydroquinone results in increased expression of CNMD protein] (PMID 19525446)
- [the compound co-treated with nutlin 3] results in increased expression of CNN1 mRNA (PMID 38460933)
- [the compound co-treated with nutlin 3] results in increased secretion of CNN2 protein (PMID 38460933)
- the compound inhibits the reaction [Gemcitabine results in increased expression of CNR1 mRNA] (PMID 21525939)
- the compound inhibits the reaction [Gemcitabine results in increased expression of CNR2 mRNA] (PMID 21525939)
- [the compound co-treated with nutlin 3] results in increased expression of COL15A1 mRNA (PMID 38460933)
- [the compound co-treated with nutlin 3] results in increased expression of and results in increased secretion of COL17A1 protein (PMID 38460933)
- [the compound co-treated with nutlin 3] results in increased expression of COL17A1 mRNA (PMID 38460933)
- the compound inhibits the reaction [TGFB2 protein results in increased expression of COL1A1 mRNA] (PMID 18253093)
- [the compound co-treated with nutlin 3] results in increased expression of COL9A2 mRNA (PMID 38460933)
- [the compound co-treated with nutlin 3] results in increased expression of COL9A3 mRNA (PMID 38460933)
- [the compound co-treated with nutlin 3] results in increased expression of and results in increased secretion of COPG1 protein (PMID 38460933)
- [the compound co-treated with nutlin 3] results in increased secretion of COPRS protein (PMID 38460933)
- [the compound co-treated with nutlin 3] results in increased secretion of CORO1B protein (PMID 38460933)
- [the compound co-treated with nutlin 3] results in increased expression of CORO2A mRNA (PMID 38460933)
- [the compound co-treated with nutlin 3] results in increased expression of COXFA4L2 mRNA (PMID 38460933)
- [the compound co-treated with nutlin 3] results in increased secretion of CPA4 protein (PMID 38460933)
- [the compound co-treated with nutlin 3] results in increased expression of CPE mRNA (PMID 38460933)
- [the compound co-treated with nutlin 3] results in increased secretion of CPE protein (PMID 38460933)
- [the compound co-treated with nutlin 3] results in increased expression of CPM mRNA (PMID 38460933)
- [the compound co-treated with nutlin 3] results in increased expression of CPOX protein (PMID 38460933)
- [the compound co-treated with nutlin 3] results in increased secretion of CPPED1 protein (PMID 38460933)
- [the compound co-treated with nutlin 3] results in increased expression of and results in increased secretion of CRABP2 protein (PMID 38460933)
- [the compound co-treated with nutlin 3] results in increased expression of CRABP2 mRNA (PMID 38460933)
- [the compound co-treated with nutlin 3] results in increased expression of CRB2 mRNA (PMID 38460933)
- [the compound co-treated with nutlin 3] results in increased expression of and results in increased secretion of CRIP2 protein (PMID 38460933)
- [the compound co-treated with nutlin 3] results in increased expression of CRIP2 mRNA (PMID 38460933)
- [the compound co-treated with nutlin 3] results in increased secretion of CRIPT protein (PMID 38460933)
- [the compound co-treated with nutlin 3] results in increased expression of CRISPLD2 mRNA (PMID 38460933)
- [the compound co-treated with nutlin 3] results in increased secretion of CRK protein (PMID 38460933)
- [the compound co-treated with nutlin 3] results in increased secretion of CRKL protein (PMID 38460933)
- [the compound co-treated with nutlin 3] results in increased expression of CRYAB mRNA (PMID 38460933)
- [the compound co-treated with nutlin 3] results in increased secretion of CRYAB protein (PMID 38460933)
- [the compound co-treated with nutlin 3] results in increased secretion of CS protein (PMID 38460933)
- [the compound co-treated with nutlin 3] results in increased expression of CSDC2 mRNA (PMID 38460933)
- the compound inhibits the reaction [IL1B results in increased secretion of CSF2 protein] (PMID 9606035)
- the compound inhibits the reaction [Particulate Matter results in increased secretion of CSF2 protein] (PMID 10645887)
- the compound inhibits the reaction [Vehicle Emissions results in increased secretion of CSF2 protein] (PMID 10645887)
- [the compound co-treated with nutlin 3] results in increased secretion of CSRP1 protein (PMID 38460933)
- [the compound co-treated with nutlin 3] results in increased expression of CST3 mRNA (PMID 38460933)
- [the compound co-treated with nutlin 3] results in increased expression of CST3 protein (PMID 38460933)
- [the compound co-treated with nutlin 3] results in increased expression of CST4 mRNA (PMID 38460933)
- [the compound co-treated with nutlin 3] results in increased expression of CSTA mRNA (PMID 38460933)
- [the compound co-treated with nutlin 3] results in increased secretion of CSTB protein (PMID 38460933)
- [the compound co-treated with nutlin 3] results in increased expression of and results in increased secretion of CTHRC1 protein (PMID 38460933)
- [the compound co-treated with nutlin 3] results in increased expression of CTHRC1 mRNA (PMID 38460933)
- [the compound co-treated with nutlin 3] results in increased secretion of CTPS1 protein (PMID 38460933)
- [the compound co-treated with nutlin 3] results in increased secretion of CTSA protein (PMID 38460933)
- [the compound co-treated with nutlin 3] results in increased expression of and results in increased secretion of CTSH protein (PMID 38460933)
- [the compound co-treated with nutlin 3] results in increased expression of CTSH mRNA (PMID 38460933)
- [the compound co-treated with nutlin 3] results in increased secretion of CTSS protein (PMID 38460933)
- [the compound co-treated with nutlin 3] results in increased secretion of CUL1 protein (PMID 38460933)
- [the compound co-treated with lipopolysaccharide, E. coli O26-B6] results in decreased expression of CXCL8 mRNA (PMID 29594315)
- the compound inhibits the reaction [Arsenic Trioxide promotes the reaction [lipopolysaccharide, E coli O55-B5 results in increased expression of CXCL8 mRNA]] (PMID 21777978)
- the compound inhibits the reaction [deoxynivalenol results in increased expression of CXCL8 protein] (PMID 18308354)
- the compound inhibits the reaction [lipopolysaccharide, E coli O55-B5 results in increased expression of CXCL8 mRNA] (PMID 21777978)
- the compound inhibits the reaction [sphingosine 1-phosphate results in increased expression of CXCL8 mRNA] (PMID 12039947)
- the compound inhibits the reaction [Tetradecanoylphorbol Acetate inhibits the reaction [Zinc deficiency results in decreased expression of CXCL8 protein]] (PMID 12812920)
- the compound inhibits the reaction [TNF protein results in increased expression of CXCL8 mRNA] (PMID 15531761)
- the compound inhibits the reaction [Zinc Oxide results in increased expression of CXCL8 mRNA] (PMID 20194077)
- the compound inhibits the reaction [Zinc Oxide results in increased expression of CXCL8 protein] (PMID 20194077)
- the compound promotes the reaction [3-amino-1,4-dimethyl-5H-pyrido(4,3-b)indole inhibits the reaction [Lipopolysaccharides results in increased expression of CXCL8]] (PMID 18281166)
- [the compound co-treated with nutlin 3] results in increased secretion of CYB5R3 protein (PMID 38460933)
- [the compound co-treated with nutlin 3] results in increased secretion of CYCS protein (PMID 38460933)
- [the compound co-treated with nutlin 3] results in increased secretion of CYFIP2 protein (PMID 38460933)
- the compound inhibits the reaction [2-(4-amino-3-methylphenyl)-5-fluorobenzothiazole results in increased expression of CYGB mRNA] (PMID 25781201)
- the compound inhibits the reaction [afimoxifene results in increased expression of CYP1A1 mRNA] (PMID 19901195)
- the compound inhibits the reaction [cryptotanshinone results in increased expression of CYP1A1 mRNA] (PMID 21262253)
- the compound inhibits the reaction [dihydrotanshinone I results in increased expression of CYP1A1 mRNA] (PMID 21262253)
- the compound inhibits the reaction [harman results in increased expression of CYP1A1 mRNA] (PMID 20732341)
- the compound inhibits the reaction [Itraconazole results in increased expression of CYP1A1 mRNA] (PMID 17283379)
- the compound inhibits the reaction [Ketoconazole results in increased expression of CYP1A1 mRNA] (PMID 17283379)
- the compound inhibits the reaction [NSC 674495 results in increased expression of CYP1A1 mRNA] (PMID 11752201)
- the compound inhibits the reaction [Quercetin results in increased expression of CYP1A1 mRNA] (PMID 10359656)
- the compound inhibits the reaction [Skatole results in increased expression of CYP1A1 mRNA] (PMID 20187624)
- the compound inhibits the reaction [Sunitinib results in increased expression of CYP1A1 mRNA] (PMID 23288144)
- the compound inhibits the reaction [T-2 Toxin results in increased expression of CYP1A1 mRNA] (PMID 31470059)
- the compound inhibits the reaction [tanshinone results in increased expression of CYP1A1 mRNA] (PMID 21262253)
- the compound inhibits the reaction [cryptotanshinone results in increased expression of CYP1A2 mRNA] (PMID 21262253)
- the compound inhibits the reaction [dihydrotanshinone I results in increased expression of CYP1A2 mRNA] (PMID 21262253)
- the compound inhibits the reaction [tanshinone results in increased expression of CYP1A2 mRNA] (PMID 21262253)
- the compound inhibits the reaction [NSC 674495 results in increased expression of CYP1B1 mRNA] (PMID 11752201)
- the compound inhibits the reaction [Skatole results in increased expression of CYP2F1 mRNA] (PMID 20187624)
- [the compound co-treated with nutlin 3] results in increased expression of CYP2S1 protein (PMID 38460933)
- the compound inhibits the reaction [o,p'-DDT results in increased expression of CYP3A4 mRNA] (PMID 15795092)
- the compound inhibits the reaction [U 0126 results in increased expression of CYP3A4 mRNA] (PMID 24819614)
- the compound inhibits the reaction [U 0126 results in increased expression of CYP3A5 mRNA] (PMID 24819614)
- the compound inhibits the reaction [U 0126 results in increased expression of CYP3A7 mRNA] (PMID 24819614)
- [the compound co-treated with nutlin 3] results in increased expression of DAB2IP mRNA (PMID 38460933)
- [the compound co-treated with nutlin 3] results in increased secretion of DAZAP1 protein (PMID 38460933)
- [the compound co-treated with nutlin 3] results in increased secretion of DBN1 protein (PMID 38460933)
- [the compound co-treated with nutlin 3] results in increased secretion of DCTN2 protein (PMID 38460933)
- the compound inhibits the reaction [Nebivolol results in increased expression of DDAH2 mRNA] (PMID 17977009)
- [the compound co-treated with nutlin 3] results in increased secretion of DDB2 protein (PMID 38460933)
- [the compound co-treated with nutlin 3] results in increased expression of DDIT3 mRNA (PMID 38460933)
- [the compound co-treated with nutlin 3] results in increased expression of and results in increased secretion of DDX1 protein (PMID 38460933)
- [the compound co-treated with nutlin 3] results in increased secretion of DDX39B protein (PMID 38460933)
- [the compound co-treated with nutlin 3] results in increased secretion of DDX3X protein (PMID 38460933)
- [the compound co-treated with nutlin 3] results in increased secretion of DDX42 protein (PMID 38460933)
- [the compound co-treated with nutlin 3] results in increased secretion of DDX5 protein (PMID 38460933)
- [the compound co-treated with nutlin 3] results in increased secretion of DECR1 protein (PMID 38460933)
- [the compound co-treated with nutlin 3] results in increased expression of and results in increased secretion of DECR2 protein (PMID 38460933)
- [the compound co-treated with nutlin 3] results in increased expression of DEF6 mRNA (PMID 38460933)
- [the compound co-treated with nutlin 3] results in increased expression of DEFB1 mRNA (PMID 38460933)
- [the compound co-treated with nutlin 3] results in increased expression of DENND2D mRNA (PMID 38460933)
- [the compound co-treated with nutlin 3] results in increased secretion of DFFA protein (PMID 38460933)
- [the compound co-treated with nutlin 3] results in increased expression of DGKA mRNA (PMID 38460933)
- [the compound co-treated with nutlin 3] results in increased expression of DHRS7 mRNA (PMID 38460933)
- [the compound co-treated with nutlin 3] results in increased expression of DHRS7 protein (PMID 38460933)
- [the compound co-treated with nutlin 3] results in increased secretion of DHX15 protein (PMID 38460933)
- [the compound co-treated with nutlin 3] results in increased secretion of DHX9 protein (PMID 38460933)
- [the compound co-treated with nutlin 3] results in increased expression of DNAH10 mRNA (PMID 38460933)
- [the compound co-treated with nutlin 3] results in increased secretion of DNAJA1 protein (PMID 38460933)
- [the compound co-treated with nutlin 3] results in increased secretion of DNAJA2 protein (PMID 38460933)
- [the compound co-treated with nutlin 3] results in increased secretion of DNAJB1 protein (PMID 38460933)
- [the compound co-treated with nutlin 3] results in increased secretion of DNAJB12 protein (PMID 38460933)
- [the compound co-treated with nutlin 3] results in increased expression of DNAJB5 mRNA (PMID 38460933)
- [the compound co-treated with nutlin 3] results in increased secretion of DNPEP protein (PMID 38460933)
- [the compound co-treated with nutlin 3] results in increased expression of DOC2B mRNA (PMID 38460933)
- [the compound co-treated with nutlin 3] results in increased expression of DOCK8 mRNA (PMID 38460933)
- [the compound co-treated with nutlin 3] results in increased expression of and results in increased secretion of DPYSL4 protein (PMID 38460933)
- [the compound co-treated with nutlin 3] results in increased expression of DPYSL4 mRNA (PMID 38460933)
- [the compound co-treated with nutlin 3] results in increased expression of DQX1 mRNA (PMID 38460933)
- [the compound co-treated with nutlin 3] results in increased expression of DRAXIN mRNA (PMID 38460933)
- [the compound co-treated with nutlin 3] results in increased secretion of DRAXIN protein (PMID 38460933)
- [the compound co-treated with nutlin 3] results in increased secretion of DRG1 protein (PMID 38460933)
- [the compound co-treated with nutlin 3] results in increased expression of DSC3 mRNA (PMID 38460933)
- [the compound co-treated with nutlin 3] results in increased expression of DSEL mRNA (PMID 38460933)
- [the compound co-treated with nutlin 3] results in increased secretion of DSTN protein (PMID 38460933)
- [the compound co-treated with nutlin 3] results in increased expression of DTX4 mRNA (PMID 38460933)
- [the compound co-treated with nutlin 3] results in increased secretion of DTYMK protein (PMID 38460933)
- [the compound co-treated with nutlin 3] results in increased expression of DUSP13 mRNA (PMID 38460933)
- [the compound co-treated with nutlin 3] results in increased expression of DUSP14 mRNA (PMID 38460933)
- [the compound co-treated with nutlin 3] results in increased expression of DUSP15 mRNA (PMID 38460933)
- [the compound co-treated with nutlin 3] results in increased secretion of DUSP23 protein (PMID 38460933)
- [the compound co-treated with nutlin 3] results in increased secretion of DYNLL2 protein (PMID 38460933)
- [the compound co-treated with nutlin 3] results in increased secretion of DYNLRB1 protein (PMID 38460933)
- [the compound co-treated with nutlin 3] results in increased expression of EBI3 mRNA (PMID 38460933)
- [the compound co-treated with nutlin 3] results in increased secretion of ECH1 protein (PMID 38460933)
- [the compound co-treated with nutlin 3] results in increased secretion of ECHDC1 protein (PMID 38460933)
- [the compound co-treated with nutlin 3] results in increased expression of ECM1 mRNA (PMID 38460933)
- [the compound co-treated with nutlin 3] results in increased secretion of ECPAS protein (PMID 38460933)
- [the compound co-treated with nutlin 3] results in increased expression of EDA2R mRNA (PMID 38460933)
- [the compound co-treated with nutlin 3] results in increased expression of EDNRA mRNA (PMID 38460933)
- [the compound co-treated with nutlin 3] results in increased secretion of EEF1A1 protein (PMID 38460933)
- [the compound co-treated with nutlin 3] results in increased secretion of EEF1B2 protein (PMID 38460933)
- [the compound co-treated with nutlin 3] results in increased secretion of EEF1D protein (PMID 38460933)
- [the compound co-treated with nutlin 3] results in increased secretion of EEF1G protein (PMID 38460933)
- [the compound co-treated with nutlin 3] results in increased secretion of EEF2 protein (PMID 38460933)
- [the compound co-treated with nutlin 3] results in increased secretion of EFHD2 protein (PMID 38460933)
- [the compound co-treated with nutlin 3] results in increased secretion of EFL1 protein (PMID 38460933)
- [the compound co-treated with nutlin 3] results in increased expression of EFNB1 mRNA (PMID 38460933)
- the compound inhibits the reaction [Tretinoin results in increased expression of EFNB2 mRNA] (PMID 16688769)
- [the compound co-treated with nutlin 3] results in increased secretion of EFTUD2 protein (PMID 38460933)
- [the compound co-treated with nutlin 3] results in increased expression of EGR2 mRNA (PMID 38460933)
- [the compound co-treated with nutlin 3] results in increased secretion of EHD2 protein (PMID 38460933)
- [the compound co-treated with nutlin 3] results in increased secretion of EIF2A protein (PMID 38460933)
- [the compound co-treated with nutlin 3] results in increased secretion of EIF2B1 protein (PMID 38460933)
- [the compound co-treated with nutlin 3] results in increased secretion of EIF2S2 protein (PMID 38460933)
- [the compound co-treated with nutlin 3] results in increased secretion of EIF3F protein (PMID 38460933)
- [the compound co-treated with nutlin 3] results in increased secretion of EIF3G protein (PMID 38460933)
- [the compound co-treated with nutlin 3] results in increased secretion of EIF3J protein (PMID 38460933)
- [the compound co-treated with nutlin 3] results in increased secretion of EIF4A2 protein (PMID 38460933)
- [the compound co-treated with nutlin 3] results in increased secretion of EIF4E protein (PMID 38460933)
- [the compound co-treated with nutlin 3] results in increased secretion of EIF4G1 protein (PMID 38460933)
- [the compound co-treated with nutlin 3] results in increased secretion of EIF5A protein (PMID 38460933)
- [the compound co-treated with nutlin 3] results in increased secretion of EIF6 protein (PMID 38460933)
- [the compound co-treated with nutlin 3] results in increased secretion of ELOB protein (PMID 38460933)
- [the compound co-treated with nutlin 3] results in increased secretion of ELOC protein (PMID 38460933)
- [the compound co-treated with nutlin 3] results in increased expression of ELOVL3 mRNA (PMID 38460933)
- [the compound co-treated with nutlin 3] results in increased expression of EN2 mRNA (PMID 38460933)
- [the compound co-treated with nutlin 3] results in increased expression of ENC1 mRNA (PMID 38460933)
- [the compound co-treated with nutlin 3] results in increased expression of ENHO mRNA (PMID 38460933)
- [the compound co-treated with nutlin 3] results in increased secretion of ENO2 protein (PMID 38460933)
- [the compound co-treated with nutlin 3] results in increased secretion of ENOPH1 protein (PMID 38460933)
- [the compound co-treated with nutlin 3] results in increased expression of EOMES mRNA (PMID 38460933)
- [the compound co-treated with nutlin 3] results in increased expression of EPHA2 protein (PMID 38460933)
- [the compound co-treated with nutlin 3] results in increased expression of EPHB4 mRNA (PMID 38460933)
- [the compound co-treated with nutlin 3] results in increased secretion of EPHB4 protein (PMID 38460933)
- [the compound co-treated with nutlin 3] results in increased secretion of EPHX1 protein (PMID 38460933)
- [the compound co-treated with nutlin 3] results in increased expression of EPPK1 mRNA (PMID 38460933)

Compound: Dactinomycin (MeSH D003609)
